Organism: Rattus norvegicus

Ligands in cell-cell communication lists:
- Uts2 (Urotensin-2): listed by ConnectomeDB2025; inferred from the human pair; PMID 10499587, 10581185, 11976263, 12238917, 14550283, 15852036
- Uts2b (Urotensin-2B): listed by ConnectomeDB2025; PMID 14550283

Receptor: Uts2r
Protein name: Urotensin-2 receptor